Pathway: malonyl-CoA biosynthesis
Organism: Lotus japonicus (Lotus corniculatus var. japonicus)

Class: Lipid metabolism

Sub-pathway: malonyl-CoA from acetyl-CoA
Step 1 of 1: Acetyl-coenzyme A carboxylase carboxyl transferase subunit beta, chloroplastic, gene accD, UniProt Q9BBS1, EC 2.1.3.15
  N(6)-carboxybiotinyl-L-lysyl-[protein] + acetyl-CoA = N(6)-biotinyl-L-lysyl-[protein] + malonyl-CoA [RHEA:54728]
  Cofactors: Zn(2+)
  Location: Plastid, chloroplast stroma
  Function: Component of the acetyl coenzyme A carboxylase (ACC) complex. Biotin carboxylase (BC) catalyzes the carboxylation of biotin on its carrier protein (BCCP) and then the CO(2) group is transferred by the transcarboxylase to acetyl-CoA to form malonyl-CoA.
  Evidence for the pathway: by sequence model
